EC 5.1.3.14: UDP-N-acetylglucosamine 2-epimerase (non-hydrolysing) (BRENDA) (part 2 of 3)
Reaction: UDP-N-acetyl-alpha-D-glucosamine = UDP-N-acetyl-alpha-D-mannosamine

Hinderlich, S.; Salama, I.; Eisenberg, I.; Potikha, T.; Mantey, L.R.; Yarema, K.J.; Horstkorte, R.; Argov, Z.; Sadeh, M.; Reutter, W.; Mitrani-Rosenbaum, S. The homozygous M712T mutation of UDP-N-acetylglucosamine 2-epimerase/N-acetylmannosamine kinase results in reduced enzyme activities but not in altered overall cellular sialylation in hereditary inclusion body myopathy (2004), FEBS Lett., 566, 105-109.
Organisms: Homo sapiens
Protein: GNE (Q9Y223)
Natural substrates and products: the homozygous M712T mutation of UDP-N-acetylglucosamine 2-epimerase/N-acetylmannosamine kinase results in reduced enzyme activities but not in altered overall cellular sialylation in hereditary inclusion body myopathy
Substrates and products: UDP-N-acetyl-D-glucosamine -> UDP-N-acetyl-D-mannosamine
Variants: M712T (the homozygous M712T mutation of UDP-N-acetylglucosamine 2-epimerase/N-acetylmannosamine kinase results in reduced enzyme activities but not in altered overall cellular sialylation in hereditary inclusion body myopathy)
Cloning: expression of M712T mutant enzyme in Sf9 insect cells
Names used: UDP-N-acetylglucosamine 2-epimerase/N-acetylmannosamine kinase

Sparks, S.E.; Ciccone, C.; Lalor, M.; Orvisky, E.; Klootwijk, R.; Savelkoul, P.J.; Dalakas, M.C.; Krasnewich, D.M.; Gahl, W.A.; Huizing, M. Use of a cell-free system to determine UDP-N-acetylglucosamine 2-epimerase and N-acetylmannosamine kinase activities in human hereditary inclusion body myopathy (2005), Glycobiology, 15, 1102-1110.
Organisms: Homo sapiens
Protein: mutations in patients with hereditary inclusion body myopathy: G135V/R246W (GNE/GNE domain mutation), UDP-N-acetylglucosamine 2-epimerase activity is 38% of wild-type, N-acetylmannosamine kinase activity is 72% of wild-type. V216A/A631V (GNE/MNK domain mutation), UDP-N-acetylglucosamine 2-epimerase activity is 48% of wild-type, N-acetylmannosamine kinase activity is 63% of wild-type. M712T/M712T (MNK/MNK domain mutation), UDP-N-acetylglucosamine 2-epimerase activity is 83% of wild-type, N-acetylmannosamine kinase activity is 55% of wild-type
Natural substrates and products: the bifunctional enzyme UDP-N-acetylglucosamine 2-epimerase/N-acetylmannosamine kinase is a rate-limiting enzyme of sialic acid biosynthesis
Variants: G135V/R246W (mutation in patients with hereditary inclusion body myopathy: G135V/R246W (GNE/GNE domain mutation), UDP-N-acetylglucosamine 2-epimerase activity is 38% of wild-type, N-acetylmannosamine kinase activity is 72% of wild-type); M712T/M712T (M712T/M712T (MNK/MNK domain mutation), UDP-N-acetylglucosamine 2-epimerase activity is 83% of wild-type, N-acetylmannosamine kinase activity is 55% of wild-type); V216A/A631V (V216A/A631V (GNE/MNK domain mutation), UDP-N-acetylglucosamine 2-epimerase activity is 48% of wild-type, N-acetylmannosamine kinase activity is 63% of wild-type)
Names used: GNE/MNK (bifunctional enzyme); UDP-N-acetylglucosamine 2-epimerase/N-acetylmannosamine kinase (bifunctional enzyme)

Noguchi, S.; Keira, Y.; Murayama, K.; Ogawa, M.; Fujita, M.; Kawahara, G.; Oya, Y.; Imazawa, M.; Goto, Y.I.; Hayashi, Y.K.; Nonaka, I.; Nishino, I. Reduction of UDP-N-acetylglucosamine 2-epimerase/N-acetylmannosamine kinase activity and sialylation in distal myopathy with rimmed vacuoles (2004), J. Biol. Chem., 279, 11402-11407.
Organisms: Homo sapiens
Natural substrates and products: UDP-N-acetyl-D-glucosamine -> UDP-N-acetyl-D-mannosamine (reduction of UDP-N-acetylglucosamine 2-epimerase/N-acetylmannosamine kinase activity and sialylation in distal myopathy with rimmed vacuoles)
Substrates and products: UDP-N-acetyl-D-glucosamine -> UDP-N-acetyl-D-mannosamine
Variants: A630T (mutation in patients with distal myopathy with rimmed vacuoles, UDP-N-acetylglucosamine 2-epimerase activity of mutant enzyme is reduced to 70-80% of wild-type activity); C13S (mutation in patients with distal myopathy with rimmed vacuoles, UDP-N-acetylglucosamine 2-epimerase activity of mutant enzyme is reduced to less than 20% of wild-type); D176V (mutation in patients with distal myopathy with rimmed vacuoles, UDP-N-acetylglucosamine 2-epimerase activity of mutant enzyme is reduced to less than 20% of wild-type); D177C (mutation in patients with distal myopathy with rimmed vacuoles, UDP-N-acetylglucosamine 2-epimerase activity of mutant enzyme is reduced to less than 20% of wild-type); D378Y (mutation in patients with distal myopathy with rimmed vacuoles, UDP-N-acetylglucosamine 2-epimerase activity of mutant enzyme is reduced to less than 20% of wild-type); G708S (mutation in patients with distal myopathy with rimmed vacuoles, UDP-N-acetylglucosamine 2-epimerase activity of mutant enzyme is reduced to 50% of wild-type activity); H132Q (mutation in patients with distal myopathy with rimmed vacuoles, UDP-N-acetylglucosamine 2-epimerase activity of mutant enzyme is reduced to less than 20% of wild-type); I472T (mutation in patients with distal myopathy with rimmed vacuoles, UDP-N-acetylglucosamine 2-epimerase activity of mutant enzyme is reduced to 50% of wild-type activity); V331A (mutation in patients with distal myopathy with rimmed vacuoles, UDP-N-acetylglucosamine 2-epimerase activity of mutant enzyme is reduced to less than 20% of wild-type); V572L (mutation in patients with distal myopathy with rimmed vacuoles, UDP-N-acetylglucosamine 2-epimerase activity of mutant enzyme is reduced to 70-80% of wild-type activity)
Cloning: expression of wild-type and mutant enzymes (C13S, H132Q, D176V, D177C, V331A, I472T, G708S, A631V, V572L and A630T) in COS-7 cells
Names used: UDP-N-acetylglucosamine 2-epimerase/N-acetylmannosamine kinase

Blume, A.; Benie, A.J.; Stolz, F.; Schmidt, R.R.; Reutter, W.; Hinderlich, S.; Peters, T. Characterization of ligand binding to the bifunctional key enzyme in the sialic acid biosynthesis by NMR: I. Investigation of the UDP-GlcNAc 2-epimerase functionality (2004), J. Biol. Chem., 279, 55715-55721.
Organisms: Rattus norvegicus
Natural substrates and products: UDP-N-acetyl-D-glucosamine -> UDP-N-acetyl-D-mannosamine (key enzyme of sialic acid biosynthesis)
Substrates and products: UDP-N-acetyl-D-glucosamine -> UDP-N-acetyl-D-mannosamine (characterization of ligand binding to the bifunctional enzyme)
Names used: UDP-N-acetylglucosamine 2-epimerase/N-acetylmannosamine kinase (bifunctional)

Blume, A.; Ghaderi, D.; Liebich, V.; Hinderlich, S.; Donner, P.; Reutter, W.; Lucka, L. UDP-N-acetylglucosamine 2-epimerase/N-acetylmannosamine kinase, functionally expressed in and purified from Escherichia coli, yeast, and insect cells (2004), Protein Expr. Purif., 35, 387-396.
Organisms: Rattus norvegicus
Substrates and products: UDP-N-acetyl-D-glucosamine -> UDP-N-acetyl-D-mannosamine
Specific activity: 10.9 µmol/min/mg (enzyme expressed in Sf-900 insect cells and purified)
Storage: 4°C, purified enzyme expressed in insect cells, stable
Cloning: functional expression in Escherichia coli, Saccharomyces cerevisiae, Pichia pastoris or insect cells. In all cell types, the expressed enzyme displayes both epimerase and kinase activities. In Escherichia coli up to 2 mg protein/l cell culture is expressed in yeast cells only 0.4 mg/ml, in insect cells up to 100 mg/L. In all three cell systems, insoluble protein aggregates are also observed. Expression and purification of the UDP-N-acetylglucosamine 2-epimerase/N-acetylmannosamine kinase in Sf-900 cells can yield the miligram amount of protein required for structural characterization of the enzyme. The easier expression in Escherichia coli and yeast provides sufficient quantities for enzymatic and kinetic characterization
Purification: enzyme expressed in Escherichia coli and enzyme expressed in insect cells
Names used: UDP-N-acetylglucosamine 2-epimerase/N-acetylmannosamine kinase

Penner, J.; Mantey, L.R.; Elgavish, S.; Ghaderi, D.; Cirak, S.; Berger, M.; Krause, S.; Lucka, L.; Voit, T.; Mitrani-Rosenbaum, S.; Hinderlich, S. Influence of UDP-GlcNAc 2-epimerase/ManNAc kinase mutant proteins on hereditary inclusion body myopathy (2006), Biochemistry, 45, 2968-2977.
Organisms: Escherichia coli
Protein: wecB (P27828)
Natural substrates and products: UDP-GlcNAc -> ManNAc + UDP (biosynthetic pathway of sialic acid)
Variants: C303V (exhibited almost no reduction in epimerase activity); C303X (the C303X protein does not display any enzymatic activity); D378Y (60% reduction of epimerase activity); I200F (exhibited almost no reduction in epimerase activity)
Subunits: dimer
Cloning: expression in Insect Cells and supercompetent InvalphaF' Escherichia coli cells (Invitrogen)
Names used: UDP-GlcNAc 2-epimerase; UDP-N-acetylglucosamine 2-epimerase

Reinke, S.O.; Hinderlich, S. Prediction of three different isoforms of the human UDP-N-acetylglucosamine 2-epimerase/N-acetylmannosamine kinase (2007), FEBS Lett., 581, 3327-3331.
Organisms: Homo sapiens, Mus musculus
Protein: GNE (Q9Y223) (GNE (Q9Y223): isoform 2; GNE (Q9Y223): isoform 3) [Homo sapiens]; Gne (Q3UW64) [Mus musculus]
Natural substrates and products: biosynthesis of sialic acids [Homo sapiens, Mus musculus]
Source tissue: brain [Homo sapiens, Mus musculus]; colon [Homo sapiens, Mus musculus]; kidney [Homo sapiens, Mus musculus]; liver [Homo sapiens, Mus musculus]; lung [Homo sapiens]; pancreas [Homo sapiens]; placenta [Homo sapiens]; skeletal muscle [Mus musculus]
Names used: GNE1 [Homo sapiens, Mus musculus]; GNE2 [Homo sapiens]; UDP-GlcNAc 2-epimerase [Homo sapiens, Mus musculus]; UDP-N-acetylglucosamine 2-epimerase [Homo sapiens, Mus musculus]

Gagiannis, D.; Orthmann, A.; Danssmann, I.; Schwarzkopf, M.; Weidemann, W.; Horstkorte, R. Reduced sialylation status in UDP-N-acetylglucosamine-2-epimerase/N-acetylmannosamine kinase (GNE)-deficient mice (2007), Glycoconj. J., 24, 125-130.
Organisms: Mus musculus
Natural substrates and products: UDP-GlcNAc -> ManNAc + UDP (biosynthesis of sialic acid)
Localisation: cytosol
Names used: UDP-N-acetylglucosamine-2-epimerase

Wang, Z.; Sun, Z.; Li, A.V.; Yarema, K.J. Roles for UDP-GlcNAc 2-epimerase/ManNAc 6-kinase outside of sialic acid biosynthesis: modulation of sialyltransferase and BiP expression, GM3 and GD3 biosynthesis, proliferation, and apoptosis, and ERK1/2 phosphorylation (2006), J. Biol. Chem., 281, 27016-27028.
Organisms: Homo sapiens
Natural substrates and products: UDP-GlcNAc -> ManNAc + UDP (sialic acid biosynthetic pathway)
Source tissue: kidney cell line (human epithel, HEK AD293)
Variants: R266Q (GNE mutants are created by site-directed mutagenesis with the mutagenic oligonucleotides 5'-GGTTCGAGTGATGCAGAAGAAGGGCATTGAGCA-3' for the R266Q sialuria mutations (where the site of mutation is underlined) through PCR-like amplification with Pfu polymerase.); R266W (GNE mutants are created by site-directed mutagenesis with the mutagenic oligonucleotides 5'-GGTTCGAGTGATGTGGAAGAAGGGCATTGAGCA-3' for the R266W sialuria mutations (where the site of mutation is underlined) through PCR-like amplification with Pfu polymerase.)
Cloning: expression in Escherichia coli
Names used: UDP-GlcNAc 2-epimerase

Ghaderi, D.; Strauss, H.M.; Reinke, S.; Cirak, S.; Reutter, W.; Lucka, L.; Hinderlich, S. Evidence for dynamic interplay of different oligomeric states of UDP-N-acetylglucosamine 2-epimerase/N-acetylmannosamine kinase by biophysical methods (2007), J. Mol. Biol., 369, 746-758.
Organisms: Rattus norvegicus
Natural substrates and products: UDP-GlcNAc + H2O -> ManNAc + UDP (biosynthesis of sialic acids)
Inhibitors (-): CMP-Neu5Ac (allosterical feed-back-inhibition); UDP (competitive inhibition)
Source tissue: liver
Molecular weight: 330000 Da (dynamic light-scattering)
Cloning: expression in insect cells
Names used: His-rGNE; UDP-N-acetylglucosamine 2-epimerase

Castilho, A.; Pabst, M.; Leonard, R.; Veit, C.; Altmann, F.; Mach, L.; Gloessl, J.; Strasser, R.; Steinkellner, H. Construction of a functional CMP-sialic acid biosynthesis pathway in Arabidopsis (2008), Plant Physiol., 147, 331-339.
Organisms: Mus musculus
Variants: transgenic Arabidopsis thaliana plants expressing three key enzymes of the mammalian Neu5Ac biosynthesis pathway: UDPN-acetylglucosamine 2-epimerase/N-acetylmannosamine kinase, N-acetylneuraminic acid phosphate synthase, and CMP-Nacetylneuraminic acid synthetase. Simultaneous expression of UDP-N-acetylglucosamine 2-epimerase/N-acetylmannosamine kinase and N-acetylneuraminic acid phosphate synthase results in the generation of significant Neu5Ac amounts of 1275 nmol per g fresh weight in leaves, which can be further converted to cytidine monophospho-N-acetylneuraminic acid by coexpression of CMP-N-acetylneuraminic acid synthetase
Cloning: expression in Arabidopsis thaliana
Application: synthesis (transgenic Arabidopsis thaliana plants expressing three key enzymes of the mammalian Neu5Ac biosynthesis pathway: UDPN-acetylglucosamine 2-epimerase/N-acetylmannosamine kinase, N-acetylneuraminic acid phosphate synthase, and CMP-Nacetylneuraminic acid synthetase. Simultaneous expression of UDP-N-acetylglucosamine 2-epimerase/N-acetylmannosamine kinase and N-acetylneuraminic acid phosphate synthase results in the generation of significant Neu5Ac amounts of 1275 nmol per g fresh weight in leaves, which can be further converted to cytidine monophospho-N-acetylneuraminic acid by coexpression of CMP-N-acetylneuraminic acid synthetase)

Velloso, L.M.; Bhaskaran, S.S.; Schuch, R.; Fischetti, V.A.; Stebbins, C.E. A structural basis for the allosteric regulation of non-hydrolysing UDP-GlcNAc 2-epimerases. [Erratum to document cited in CA148:302197] (2008), EMBO Rep., 9, 1251.
Organisms: Bacillus anthracis
Substrates and products: UDP-N-acetyl-D-glucosamine -> UDP-N-acetyl-D-mannosamine (non-hydrolizing)
Activators (+): UDP-GlcNAc (allosteric activitation by substrate via direct interactions between UDP and substrate)
KM: 2.2 mM for UDP-N-acetyl-D-glucosamine (wild-type); 7.3 mM for UDP-N-acetyl-D-glucosamine (mutant H44Q); 10.4 mM for UDP-N-acetyl-D-glucosamine (mutant H242A); 11.1 mM for UDP-N-acetyl-D-glucosamine (mutant Q70A); 17.2 mM for UDP-N-acetyl-D-glucosamine (mutant Q43A); 20.9 mM for UDP-N-acetyl-D-glucosamine (mutant R210A)
kcat: 0.021 s-1 for UDP-N-acetyl-D-glucosamine (mutant R210A); 0.022 s-1 for UDP-N-acetyl-D-glucosamine (mutant H242A); 1.2 s-1 for UDP-N-acetyl-D-glucosamine (mutant Q43A); 2.06 s-1 for UDP-N-acetyl-D-glucosamine (mutant Q70A); 4 s-1 for UDP-N-acetyl-D-glucosamine (mutant H44Q); 7.9 s-1 for UDP-N-acetyl-D-glucosamine (wild-type)
Variants: H242A (dramatic decrease in catalytic efficiency); H44Q (dramatic decrease in catalytic efficiency); Q43A (dramatic decrease in catalytic efficiency); Q70A (dramatic decrease in catalytic efficiency); R210A (dramatic decrease in catalytic efficiency)
Crystal structure: ternary complex between the UDP-GlcNAc 2-epimerase, its substrate UDP-GlcNAc and the reaction intermediate UDP, at 1.7 A resolution. Direct interactions between the substrate and UDP via two hydrogen bonds to the alpha- and beta-phosphates of the adjacent UDP molecule, and between the complex and highly conserved enzyme residues. The binding of UDP-GlcNAc is associated with conformational changes in the active site of the enzyme

Reinke, S.O.; Eidenschink, C.; Jay, C.M.; Hinderlich, S. Biochemical characterization of human and murine isoforms of UDP-N-acetylglucosamine 2-epimerase/N-acetylmannosamine kinase (GNE) (2009), Glycoconj. J., 26, 415-422.
Organisms: Homo sapiens, Mus musculus
Protein: bifunctional UDP-N-acetylglucosamine 2-epimerase/N-acetylmannosamine kinase, splice variant hGNE2 [Homo sapiens, Mus musculus]
Natural substrates and products: role of splice variant GNE1 in basic supply of cells with sialic acids, whereas GNE2 and GNE3 may have a function in finetuning of the sialic acid pathway [Homo sapiens]; role of splice variant GNE1 in basic supply of cells with sialic acids, whereas GNE2 and GNE3 may have a function in finetuning of the sialic acid pathway. No significant differences in activities of splice variants mGNE 1 and mGNE2 [Mus musculus]
Variants: splice variant hGNE2, recombinantly expressed in insect and mamalian cells, displays selective reduction of UDPGlcNAc 2-epimerase activity by the loss of its tetrameric state, which is essential for full enzyme activity. Splice variant hGNE3 only possesses kinase activity [Homo sapiens]
Subunits: dimer (recombinant splice variant hGNE1, mixture of tetramers and dimers in ratio of 3:1. Recombinant splice variant hGNE2, dimer. Gel filtration expreriments) [Homo sapiens]; dimer (recombinant splice variant mGNE1, mixture of tetramers and dimers in ratio of 4:1. Gel filtration expreriments) [Mus musculus]; tetramer (recombinant splice variant hGNE1, mixture of tetramers and dimers in ratio of 3:1, gel filtration) [Homo sapiens]; tetramer (recombinant splice variant mGNE1, mixture of tetramers and dimers in ratio of 4:1. Splice variant mGNE2, fully tetrameric state, gel filtration expreriments) [Mus musculus]
Cloning: splice variant hGNE2, expression in insect and mammalian cells. Splice variant hGNE3, expression in Escherichia coli [Homo sapiens]; splice variants mGNE1, mGNE2, mGNE3 [Mus musculus]

Namboori, S.C.; Graham, D.E. Acetamido sugar biosynthesis in the Euryarchaea (2008), J. Bacteriol., 190, 2987-2996.
Organisms: Methanococcus maripaludis
Protein: wecB (Q6LZC4)
Substrates and products: UDP-N-acetyl-D-glucosamine <=> UDP-N-acetyl-D-mannosamine
Activators (+): KCl (200 mM, twofold stimualtion)
KM: Hill coefficient of 2.7, positive cooperativity; 0.36 mM for UDP-N-acetyl-D-glucosamine (pH 8.5, 37°C)
kcat: 3.4 s-1 for UDP-N-acetyl-D-glucosamine (pH 8.5, 37°C)
Subunits: dimer (2 * 40000, SDS-PAGE, 2 * 42400, calculated, recombinant enzyme)
Molecular weight: 40000 Da (2 * 40000, SDS-PAGE, 2 * 42400, calculated, recombinant enzyme); 42400 Da (2 * 40000, SDS-PAGE, 2 * 42400, calculated, recombinant enzyme); 101000 Da (gel filtration)
pH range: 6-10
Temperature optimum: 50 °C
Cloning: expression in Escherichia coli, C-terminal His-tag

Amsili, S.; Zer, H.; Hinderlich, S.; Krause, S.; Becker-Cohen, M.; MacArthur, D.G.; North, K.N.; Mitrani-Rosenbaum, S. UDP-N-acetylglucosamine 2-epimerase/N-acetylmannosamine kinase (GNE) binds to alpha-actinin 1: novel pathways in skeletal muscle? (2008), PLoS ONE, 3, e2477.
Organisms: Homo sapiens
Protein: bifunctional UDP-N-acetylglucosamine 2-epimerase/N-acetylmannosamine kinase
Subunits: UDP-N-acetylglucosamine 2-epimerase/N-acetylmannosamine kinase interacts with the non-muscle form of alpha-actinin, alpha-actinin-1, in mature skeletal muscle cells
Application: medicine (UDP-N-acetylglucosamine 2-epimerase/N-acetylmannosamine kinase interacts with the non-muscle form of alpha-actinin, alpha-actinin-1, in mature skeletal muscle cells. No significant difference in the binding of alpha-actinin-1 with either wild-type or mutant enzyme, and therefore no conclusions wether and how the interaction is relevant to the muscle-restricted pathology of hereditary inclusion body myopathy)

Reinke, S.O.; Lehmer, G.; Hinderlich, S.; Reutter, W. Regulation and pathophysiological implications of UDP-GlcNAc 2-epimerase/ManNAc kinase (GNE) as the key enzyme of sialic acid biosynthesis (2009), Biol. Chem., 390, 591-599.
Organisms: Homo sapiens, Mus musculus, Rattus norvegicus
Protein: three different isozymes, hGNE1, hGNE2, and hGNE3, from the two splice variants including exon A1, The N-terminus of hGNE2 is prolonged by 31 additional amino acids. The lack of exon 2 in the cDNA encoding for hGNE3 leads to loss of the first 55 amino acids of hGNE1 [Homo sapiens]
Natural substrates and products: GNE interacts with proteins involved in the regulation of development, e.g. the transcription factor promyelotic leukemia zinc finger protein, which might play a crucial role in the hereditary inclusion body myopathy. GNE is regulated by a variety of biochemical means, including tetramerization promoted by the substrate UDP-GlcNAc, phosphorylation by protein kinase C and feedback inhibition by CMP-Neu5Ac, which is defect in the human disease sialuria. Multienzyme complexes of GNE with the other enzymes of the sialic acid biosynthesis pathway, either close to the Golgi CMP sialic acid transporter or in particular with the nuclear localized CMP-sialic acid synthetase, are possible [Homo sapiens]; GNE interacts with proteins involved in the regulation of development, e.g. the transcription factor promyelotic leukemia zinc finger protein, which might play a crucial role in the hereditary inclusion body myopathy. GNE is regulated by a variety of biochemical means, including tetramerization promoted by the substrate UDP-GlcNAc, phosphorylation by protein kinase C and feedback inhibition by CMP-Neu5Ac. Multienzyme complexes of GNE with the other enzymes of the sialic acid biosynthesis pathway, either close to the Golgi CMP sialic acid transporter or in particular with the nuclear localized CMP-sialic acid synthetase, are possible [Mus musculus, Rattus norvegicus]; UDP-N-acetyl-D-glucosamine + H2O -> UDP + N-acetylmannosamine [Mus musculus, Homo sapiens, Rattus norvegicus]
Substrates and products: GNE is a bifunctional enzyme with UDP-GlcNAc 2-epimerase and ManNAc kinase activities [Mus musculus, Homo sapiens, Rattus norvegicus]
Inhibitors (-): CMP-Neu5Ac (feedback inhibition) [Homo sapiens, Mus musculus, Rattus norvegicus]; UDP-glycal derivatives as transition state analogues of GNE substrates are synthesized, especially UDP-exo-glycal derivatives, C-glycosidic derivatives of 2-acetamidoglucal, and ketosides as bisubstrate analogues and bis-product analogues, respectively. Derivatives of 1-deoxyiminosugars with and without substitution of the iminogroup in the ring are promising GNE inhibitors, designed as transition-state analogues of the known enzymatic mechanism of UDP-GlcNAc 2-epimerase [Homo sapiens, Mus musculus]; UDP-glycal derivatives as transition state analogues of GNE substrates are synthesized, especially UDP-exo-glycal derivatives, C-glycosidic derivatives of 2-acetamidoglucal, and ketosides as bissubstrate analogues and bis-product analogues, respectively. Derivatives of 1-deoxyiminosugars with and without substitution of the iminogroup in the ring are promising GNE inhibitors, designed as transition-state analogues of the known enzymatic mechanism of UDP-GlcNAc 2-epimerase [Rattus norvegicus]
Function: malfunction (enzyme deficiency causes the disease sialuria in humans. Hereditary inclusion body myopathy, h-IBM, is also a disease caused by different mutations in the GNE gene, it is an autosomal recessive neuromuscular disorder characterized by adult onset, slowly progressive skeletal muscle weakness, and typical histological features as rimmed vacuoles and filamentous inclusions. Sialuria is caused by the loss of feedback control of UDP-GlcNAc 2-epimerase activity due to the mutation of only one of the two arginine residues 263 and 266. Sialuria leads to massive production of free Neu5Ac, which accumulates in the cytoplasm and results in mental retardation and hepatomegaly) [Homo sapiens]; physiological function (the bifunctional enzyme UDP-N-acetylglucosamine 2-epimerase/N-acetylmannosamine kinase, GNE, is the key enzyme for the biosynthesis of N-acetylneuraminic acid, from which all other sialic acids are formed) [Mus musculus, Homo sapiens, Rattus norvegicus]
Localisation: cytosol [Mus musculus, Homo sapiens, Rattus norvegicus]; Golgi membrane (associated with the cytoplasmic side) [Mus musculus, Homo sapiens, Rattus norvegicus]; nucleus [Mus musculus, Homo sapiens, Rattus norvegicus]
Source tissue: liver (high expression level) [Mus musculus, Homo sapiens, Rattus norvegicus]; GNE2 and GNE3 display tissue-specific expression patterns [Homo sapiens]; placenta (high expression level) [Mus musculus, Homo sapiens, Rattus norvegicus]
Post-translational modification: phosphoprotein (phosphorylation of GNE by protein kinase C) [Mus musculus, Homo sapiens, Rattus norvegicus]
Variants: generation of GNE knockout mice by gene targeting, enzyme knockout leads to embryonic lethality, phenotype, overview. Impaired sialylation of glycoconjugates induces cell death, either by the loss of the sialic acid specific masking of cells to prevent proteolytic attack or by the prevention of cell migration and differentiation [Mus musculus]; sialuria is caused by the loss of feedback control of UDP-GlcNAc 2-epimerase activity due to the mutation of only one of the two arginine residues 263 and 266 [Homo sapiens]
Subunits: comparison of the GNE primary structures reveals a high sequence similarity between human and rodent GNE, indicating high evolutionary conservation [Mus musculus, Homo sapiens, Rattus norvegicus]
Names used: GNE [Mus musculus, Homo sapiens, Rattus norvegicus]; UDP-GlcNAc 2-epimerase/ManNAc kinase [Mus musculus, Homo sapiens, Rattus norvegicus]; UDP-N-acetylglucosamine 2-epimerase/N-acetylmannosamine kinase [Mus musculus, Homo sapiens, Rattus norvegicus]

Voermans, N.C.; Guillard, M.; Doedee, R.; Lammens, M.; Huizing, M.; Padberg, G.W.; Wevers, R.A.; van Engelen, B.G.; Lefeber, D.J. Clinical features, lectin staining, and a novel GNE frameshift mutation in hereditary inclusion body myopathy (2010), Clin. Neuropathol., 29, 71-77.
Organisms: Homo sapiens
Natural substrates and products: UDP-N-acetyl-D-glucosamine + H2O -> UDP + N-acetylmannosamine
Substrates and products: GNE is a bifunctional enzyme with UDP-GlcNAc 2-epimerase and ManNAc kinase activities
Function: malfunction (GNE deficiency can lead to hereditary inclusion body myopathy, HIBM, phenotypes, overview); metabolism (the enzyme catalyzes the first two steps in the sialic acid biosynthesis, required for sialylation of diverse glycoproteins and glycolipids e.g. in skeletal muscle)
Localisation: cytoplasm
Source tissue: skeletal muscle
Variants: the frame shif mutation 1295delA, leading to a premature stop codon at K432, is involved in hereditary inclusion body myopathy, phenotype, overview; V696M (naturally occuring missense mutation G2086A involved in hereditary inclusion body myopathy, phenotype, overview)
Names used: GNE

Saechao, C.; Valles-Ayoub, Y.; Esfandiarifard, S.; Haghighatgoo, A.; No, D.; Shook, S.; Mendell, J.R.; Rosales-Quintero, X.; Felice, K.J.; Morel, C.F.; Pietruska, M.; Darvish, D. Novel GNE mutations in hereditary inclusion body myopathy patients of non-Middle Eastern descent (2010), Genet. Test. Mol. Biomarkers, 14, 157-162.
Organisms: Homo sapiens
Natural substrates and products: UDP-N-acetyl-D-glucosamine + H2O -> UDP + N-acetylmannosamine
Substrates and products: GNE is a bifunctional enzyme with UDP-GlcNAc 2-epimerase and ManNAc kinase activities
Function: malfunction (mutations in the GNE gene are associated with autosomal recessive hereditary inclusion body myopathy, i.e. HIBM or IBM2, a progressive adult onset muscle wasting disorder characterized by sparing of the quadriceps. IBM2 is also known as distal myopathy with rimmed vacuoles or nonaka myopathy); metabolism (GNE is the rate-limiting enzyme of N-acetylneuraminate, i.e. sialic acid, biosynthesis)
Localisation: cytoplasm
Source tissue: skeletal muscle
Variants: A631V (a naturally occuring missense mutation in exon 11 of the GNE gene of a patient with hereditary inclusion body myopathy); E2G (a naturally occuring missense mutation in exon 2 of the GNE gene of a patient with hereditary inclusion body myopathy); I142T (a naturally occuring missense mutation in exon 3 of the GNE gene of a patient with hereditary inclusion body myopathy); I298T (a naturally occuring missense mutation in exon 5 of the GNE gene of a patient with hereditary inclusion body myopathy); L556S (a naturally occuring missense mutation in exon 10 of the GNE gene of a patient with hereditary inclusion body myopathy); a synonymous variation, p.Y591Y, codon tac>tat, is seen in a patient bearing compound heterozygous nonsynonymous mutation, p.S615X and p.Y675H; Q436X (a naturally occuring nonsense mutation in exon 8 of the GNE gene of a patient with hereditary inclusion body myopathy); R246Q (a naturally occuring missense mutation in exon 4 of the GNE gene of a patient with hereditary inclusion body myopathy); R335W (a naturally occuring missense mutation in exon 6 of the GNE gene of a patient with hereditary inclusion body myopathy); R71W (a naturally occuring missense mutation in exon 3 of the GNE gene of a patient with hereditary inclusion body myopathy); R8X (a naturally occuring nonsense mutation in exon 2 of the GNE gene of a patient with hereditary inclusion body myopathy); S615X (a naturally occuring nonsense mutation in exon 11 of the GNE gene of a patient with hereditary inclusion body myopathy); V696M (a naturally occuring missense mutation in exon 12 of the GNE gene of a patient with hereditary inclusion body myopathy); W204X (a naturally occuring nonsense mutation in exon 3 of the GNE gene of a patient with hereditary inclusion body myopathy); Y675H (a naturally occuring missense mutation in exon 12 of the GNE gene of a patient with hereditary inclusion body myopathy)
Cloning: DNA sequencing of the GNE coding region of 64 symptomatic patients with autosomal recessive hereditary inclusion body myopathy, genotyping-phenotyping of patients from different ethnics, overview
Names used: GNE; UDP-GlcNAc 2-epimerase/ManNAc kinase gene

Weidemann, W.; Klukas, C.; Klein, A.; Simm, A.; Schreiber, F.; Horstkorte, R. Lessons from GNE-deficient embryonic stem cells: sialic acid biosynthesis is involved in proliferation and gene expression (2010), Glycobiology, 20, 107-117.
Organisms: Mus musculus
Natural substrates and products: UDP-N-acetyl-D-glucosamine + H2O -> UDP + N-acetylmannosamine
Substrates and products: GNE is a bifunctional enzyme with UDP-GlcNAc 2-epimerase and ManNAc kinase activities
Function: malfunction (inactivation of GNE causes early embryonic lethality); metabolism (GNE catalyzes the first two steps of sialic acid biosynthesis in the cytosol); physiological function (GNE is required for sialic acid biosynthesis, the sialic acid pathway and the respective sialic acid precursors such as ManNAc do regulate the MAP kinase signalling pathway, influencing processes like cell proliferation, overview)
Localisation: cytosol
Source tissue: embryonic stem cell (cell proliferation is directly correlated with GNE-expression and the cellular sialic acid concentration. Growth-related genes are differentially expressed in GNE-deficient embryonic stem cells compared to wild-type embryonic stem cells)
pH optimum: 7.5 (assay at)
Temperature optimum: 37 °C (assay at)
Cloning: proteome expression analysis in wild-type and GNE-deficient embryonic stem cells, overview. GNE overexpression in HEK cells
Names used: GNE; UDP-GlcNAc 2-epimerase; UDP-N-acetylglucosamine-2-epimerase/N-acetylmannosamine kinase

Kurochkina, N.; Yardeni, T.; Huizing, M. Molecular modeling of the bifunctional enzyme UDP-GlcNAc 2-epimerase/ManNAc kinase and predictions of structural effects of mutations associated with HIBM and sialuria (2010), Glycobiology, 20, 322-337.
Organisms: Homo sapiens
Protein: GNE (Q9Y223) (gene GNE)
Natural substrates and products: UDP-N-acetyl-D-glucosamine + H2O -> UDP + N-acetylmannosamine
Substrates and products: GNE is a bifunctional enzyme with UDP-GlcNAc 2-epimerase and ManNAc kinase activities; UDP-N-acetyl-D-glucosamine + H2O -> UDP + N-acetylmannosamine (epimerase active site amino acid residues D21, G111, H132, G136 and D144 are required for stabilization of the active site structure, residues R19, S301 and E307 are involved in binding of the UDP portion of the substrate. Amino acid residues K24, P27, M29, D112, E134, D143, D144, R147, S302 and R113 are located in vicinity of the active site, while residues G182 and D187 are part of the active site hinge region. The possible general catalyst is residue H220, and residues H45 and H132 are required for 2-epimerase activity)
Inhibitors (-): CMP-sialic acid (GNE/MNK is feedback inhibited by binding of the downstream product, CMP-sialic acid, in its allosteric site. The allosteric regulation by CMP-sialic acid involves residues D255, E260, R263, R266, K268, and N275)
Function: malfunction (GNE mutations can result in two human disorders, hereditary inclusion body myopathy, HIBM, and sialuria); metabolism (GNE catalyzes the first two committed, rate-limiting steps in the biosynthesis of N-acetylneuraminic acid, i.e. sialic acid)
Variants: C13S (a naturally occuirng missense mutation the epimerase part of the bifunctional enzyme); C303V (a naturally occuirng missense mutation the epimerase part of the bifunctional enzyme); C303X (a naturally occuirng missense mutation the epimerase part of the bifunctional enzyme); D176V (a naturally occuirng missense mutation the epimerase part of the bifunctional enzyme); D225N (a naturally occuirng missense mutation the epimerase part of the bifunctional enzyme); D378Y (a naturally occuirng missense mutation the epimerase part of the bifunctional enzyme); G135V (a naturally occuirng missense mutation the epimerase part of the bifunctional enzyme); G206S (a naturally occuirng missense mutation the epimerase part of the bifunctional enzyme); G89R (a naturally occuirng missense mutation the epimerase part of the bifunctional enzyme); H132Q (a naturally occuirng missense mutation the epimerase part of the bifunctional enzyme); I200F (a naturally occuirng missense mutation the epimerase part of the bifunctional enzyme); I241S (a naturally occuirng missense mutation the epimerase part of the bifunctional enzyme); L379H (a naturally occuirng missense mutation the epimerase part of the bifunctional enzyme); M171V (a naturally occuirng missense mutation the epimerase part of the bifunctional enzyme); M29T (a naturally occuirng missense mutation the epimerase part of the bifunctional enzyme); M712T (the Persian-Jewish HIBM founder mutation is located at the interface alpha4alpha10 of GNE and likely affects GlcNAc, Mg2+, and ATP binding); mutant genotyping, overview. Modeling of effects of GNE/MNK missense mutations associated with HIBM or sialuria on helix arrangement, substrate binding, and enzyme action, overview. All reported mutations are associated with the active sites or secondary structure interfaces of GNE/MNK; P27S (a naturally occuirng missense mutation the epimerase part of the bifunctional enzyme); P283S (a naturally occuirng missense mutation the epimerase part of the bifunctional enzyme); P36L (a naturally occuirng missense mutation the epimerase part of the bifunctional enzyme); R11W (a naturally occuirng missense mutation the epimerase part of the bifunctional enzyme); R129Q (a naturally occuirng missense mutation the epimerase part of the bifunctional enzyme); R162C (a naturally occuirng missense mutation the epimerase part of the bifunctional enzyme); R177C (a naturally occuirng missense mutation the epimerase part of the bifunctional enzyme); R202L (a naturally occuirng missense mutation the epimerase part of the bifunctional enzyme); R246Q (a naturally occuirng missense mutation the epimerase part of the bifunctional enzyme); R246W (a naturally occuirng missense mutation the epimerase part of the bifunctional enzyme); R263L (a naturally occuirng missense mutation the epimerase part of the bifunctional enzyme); R266Q (a naturally occuirng missense mutation the epimerase part of the bifunctional enzyme); R266W (a naturally occuirng missense mutation the epimerase part of the bifunctional enzyme); R277C (a naturally occuirng missense mutation the epimerase part of the bifunctional enzyme); R306Q (a naturally occuirng missense mutation the epimerase part of the bifunctional enzyme); R335W (a naturally occuirng missense mutation the epimerase part of the bifunctional enzyme); V216A (a naturally occuirng missense mutation the epimerase part of the bifunctional enzyme); V331A (a naturally occuirng missense mutation the epimerase part of the bifunctional enzyme); V367I (a naturally occuirng missense mutation the epimerase part of the bifunctional enzyme)
Subunits: modeling of the active sites of human GNE/MNK using vailable structural data of GNE/MNK homologues, overview
Names used: GNE; GNE/MNK; UDP-GlcNAc 2-epimerase/ManNAc kinase